# lipopolysaccharide export system permease protein
KEGG ortholog K07091
Symbol: lptF

Pathways:
* ABC transporters (map02010)

Functional classification:
* KEGG Orthology (KO) > Brite Hierarchies > Protein families: signaling and cellular processes > Transporters
* Transporters > ABC transporters, prokaryotic type > ABC-2 type and other transporters > Lipopolysaccharide transporter

Genes in model organisms:
* Escherichia coli K-12 MG1655: lptF
* Pseudomonas aeruginosa PAO1: PA3828

Cross-references:
* COG: COG0795
* TC: 3.A.1.152 1.B.42.1

References:
* Ruiz N et al. Identification of two inner-membrane proteins required for the transport of lipopolysaccharide to the outer membrane of Escherichia coli. Proc Natl Acad Sci U S A 105:5537-42 (2008) doi:10.1073/pnas.0801196105
